Organism: Pseudomonas paraeruginosa PA7
EC: 4.2.3.5
Copies in the complex: 4

Function:
Catalyzes the anti-1,4-elimination of the C-3 phosphate and the C-6 proR hydrogen from 5-enolpyruvylshikimate-3-phosphate (EPSP) to yield chorismate, which is the branch point compound that serves as the starting substrate for the three terminal pathways of aromatic amino acid biosynthesis. This reaction introduces a second double bond into the aromatic ring system.

Reactions catalysed:
5-enolpyruvyl-shikimate 3-phosphate => Phosphate + Chorismate

Enzyme or complex: chorismate synthase (Chorismate synthase, aroC, UniProt A6V7B0)